Organism: Bacillus cereus (strain Q1)

Sub-pathway: D-ribose 5-phosphate from beta-D-ribopyranose
Step 1 of 2: D-ribose pyranase, gene rbsD (BCQ_0734), UniProt B9J4V7, EC 5.4.99.62
  beta-D-ribopyranose = beta-D-ribofuranose [RHEA:25432]
  Location: Cytoplasm
  Evidence for the pathway: by sequence model

Pathway: D-ribose degradation (carbohydrate metabolism) in Bacillus cereus (strain Q1).
